3-amino-1,4-dimethyl-5H-pyrido(4,3-b)indole
Bos taurus, Comparative Toxicogenomics Database, MeSH C019132

3-amino-1,4-dimethyl-5H-pyrido(4,3-b)indole results in decreased activity of protein:
- PARP1 (PMID 17072025)
